iCHOv1: UREA CYCLE
Organism: Cricetulus griseus
63 reactions and 25 genes.

1. Acetylornithine deacetylase (ACODA), EC 3.5.1.16, 3.5.1.14
   N2-Acetyl-L-ornithine + H2O -> Acetate + Ornithine  (cytosol)
   Genes: LOC100765707
   Rhea 15941, 15942; KEGG R00669; MetaNetX MNXR95377

2. Aspartoacylase (RE2644C)
   N-acetyl-L-asparagine + H2O <-> Acetate + L-Asparagine  (cytosol)
   Genes: Acy3
   MetaNetX MNXR103711

3. Glycine amidinotransferase (c) (GLYAMDTRc), EC 2.1.4.1
   L-Arginine + Glycine <-> Guanidinoacetate + Ornithine  (cytosol)
   Genes: Gatm
   MetaNetX MNXR100312

4. Guanidinoacetate N-methyltransferase (c) (GACMTRc), EC 2.1.1.2
   S-Adenosyl-L-methionine + Guanidinoacetate <-> S-Adenosyl-L-homocysteine + Creatine cytosol + H+  (cytosol)
   Genes: Gamt
   MetaNetX MNXR99917

5. ATP Creatine kinase (c) (CKc_cho), EC 2.7.3.2
   ATP + Creatine cytosol <-> ADP + H+ + Phosphocreatine  (cytosol)
   Genes: Ckb or Ckm or (Ckb and Ckm)
   MetaNetX MNXR96757

6. Creatinine synthase (CRTNsyn_cho)
   Phosphocreatine -> Creatinine + Phosphate  (cytosol)
   Genes: none (spontaneous)
   MetaNetX MNXR96916

7. Creatine transport to/from mitochondria via diffusion (CREATtmdiffir)
   Creatine cytosol [cytosol] -> Creatine cytosol [mitochondria]
   MetaNetX MNXR96886

8. ATP Creatine kinase (CK_cho), EC 2.7.3.2
   ATP + Creatine cytosol <-> ADP + H+ + Phosphocreatine  (mitochondria)
   Genes: Ckmt2 or Ckmt1b
   MetaNetX MNXR96757

9. Phosphocreatine transport to/from mitochondria via diffusion (PCREATtmdiffir)
   Phosphocreatine [mitochondria] -> Phosphocreatine [cytosol]
   MetaNetX MNXR102417

10. Ornithine Decarboxylase (ORNDC), EC 4.1.1.17
   H+ + Ornithine -> CO2 + Putrescine  (cytosol)
   Genes: Odc1
   Rhea 22964, 22967; KEGG R00670; MetaNetX MNXR102209

11. Spermidine synthase (SPMS), EC 2.5.1.16
   S-Adenosylmethioninamine + Putrescine -> 5-Methylthioadenosine + H+ + Spermidine  (cytosol)
   Genes: Srm
   Rhea 12724, 12721; KEGG R01920; MetaNetX MNXR95860

12. RE0689 (RE0689C)
   H2O + O2 + Spermidine -> Spermidine monoaldehyde 2 + Hydrogen peroxide + Ammonium  (cytosol)
   Genes: Aoc3
   MetaNetX MNXR103468

13. RE0690 (RE0690C)
   Spermidine monoaldehyde 2 + H2O + O2 -> Spermidine dialdehyde + Hydrogen peroxide + Ammonium  (cytosol)
   Genes: Aoc3
   MetaNetX MNXR103469

14. RE2334 (RE2334C)
   Spermidine monoaldehyde 2 + H2O + NAD+ <-> Isoputreanine + 2 H+ + NADH  (cytosol)
   MetaNetX MNXR103654

15. RE0828 (RE0828C)
   H2O + O2 + Spermidine -> Spermidine monoaldehyde 1 + Hydrogen peroxide + Ammonium  (cytosol)
   Genes: Aoc3
   MetaNetX MNXR103473

16. RE2333 (RE2333C)
   Spermidine monoaldehyde 1 + H2O + NAD+ <-> Putreanine + 2 H+ + NADH  (cytosol)
   MetaNetX MNXR103653

17. RE3367 (RE3367C)
   Spermidine monoaldehyde 1 + H2O + O2 -> Spermidine dialdehyde + Hydrogen peroxide + Ammonium  (cytosol)
   Genes: Aoc3
   MetaNetX MNXR103885

18. Spermidine acetyltransferase (N8) (SPMDAT2), EC 2.6.1.29, 2.3.1.57
   Acetyl-CoA + Spermidine <-> CoA + H+ + N8-Acetylspermidine  (cytosol)
   Rhea 28272, 28273; MetaNetX MNXR104492

19. Deoxyhypusine Synthase (RE1897C), EC 2.5.1.46
   NAD+ + Spermidine <-> N-[(E)-4-ammoniobutylidene]propane-1,3-diaminium + H+ + NADH  (cytosol)
   Rhea 19908, 19906; KEGG R07477; MetaNetX MNXR103562

20. Deoxyhypusine Synthase (RE1898C)
   N-[(E)-4-ammoniobutylidene]propane-1,3-diaminium <-> 1 3 Diaminopropane + 1-pyrrolinium  (cytosol)
   MetaNetX MNXR103563

21. RE1899 (RE1899C)
   L-Lysine + Spermidine <-> 1 3 Diaminopropane + Deoxyhypusine  (cytosol)
   MetaNetX MNXR103564

22. RE0691 (RE0691C), EC 2.6.1.82
   4-Aminobutanal <-> 1-pyrrolinium + H2O  (cytosol)
   Rhea 22588, 22590; KEGG R07408; MetaNetX MNXR103470

23. Spermine synthase (SPRMS), EC 2.5.1.22, 2.5.1.16
   S-Adenosylmethioninamine + Spermidine -> 5-Methylthioadenosine + H+ + Spermine  (cytosol)
   Genes: Sms or LOC100769680
   Rhea 19976, 19973; KEGG R02869; MetaNetX MNXR96042

24. RE0688 (RE0688C)
   H2O + O2 + Spermine -> Spermine monoaldehyde + Hydrogen peroxide + Ammonium  (cytosol)
   Genes: Aoc3
   MetaNetX MNXR103467

25. RE0827 (RE0827C)
   Spermine monoaldehyde + H2O + O2 -> Spermine dialdehyde + Hydrogen peroxide + Ammonium  (cytosol)
   Genes: Aoc3
   MetaNetX MNXR103472

26. RE2335 (RE2335C)
   Spermine monoaldehyde + H2O + NAD+ <-> Spermic acid 1 + 2 H+ + NADH  (cytosol)
   MetaNetX MNXR103655

27. N acetyl g glutamyl phosphate reductase  irreversible  mitochondrial (AGPRim), EC 1.2.1.38
   N-Acetyl-L-glutamyl 5-phosphate + H+ + NADPH -> N-Acetyl-L-glutamate 5-semialdehyde + NADP+ + Phosphate  (mitochondria)
   Rhea 21590, 21591; KEGG R03443; MetaNetX MNXR95530

28. Arginase (ARGN), EC 3.5.3.1
   L-Arginine + H2O -> Ornithine + Urea  (cytosol)
   Genes: Arg1
   Rhea 20572, 20569; KEGG R00551; MetaNetX MNXR95945

29. Urea transport via diffusion (UREAtm)
   Urea [cytosol] <-> Urea [mitochondria]
   Genes: Aqp9
   Rhea 32802, 32799; MetaNetX MNXR105156

30. Arginase (m) (ARGNm), EC 3.5.3.1
   L-Arginine + H2O -> Ornithine + Urea  (mitochondria)
   Genes: Arg2
   Rhea 20572, 20569; KEGG R00551; MetaNetX MNXR95945

31. Ornithine carbamoyltransferase, irreversible (OCBTm), EC 2.1.3.3
   Carbamoyl phosphate + Ornithine -> L-Citrulline + H+ + Phosphate  (mitochondria)
   Genes: Otc
   Rhea 19514, 19516; KEGG R01398; MetaNetX MNXR102137

32. L-Ornithine:2-oxo-acid aminotransferase (ORNTArm), EC 2.6.1.13
   2-Oxoglutarate + Ornithine <-> L-Glutamate 5-semialdehyde + L-Glutamate  (mitochondria)
   Genes: Oat
   Rhea 25163, 25161; KEGG R00667; MetaNetX MNXR102220

33. L-Glutamate 5-semialdehyde:NAD+ oxidoreductase Arginine and proline metabolism EC:1.5.1.12 (r0074), EC 1.2.1.88
   L-Glutamate 5-semialdehyde + H2O + NAD+ -> L-Glutamate + 2 H+ + NADH  (mitochondria)
   Genes: Aldh4a1
   Rhea 30237, 30236; KEGG R00245; MetaNetX MNXR103352

34. N acteylglutamate synthase  mitochondrial (ACGSm), EC 2.3.1.1
   Acetyl-CoA + L-Glutamate -> N-Acetyl-L-glutamate + CoA + H+  (mitochondria)
   Genes: Nags
   Rhea 24295, 24292; KEGG R00259; MetaNetX MNXR95259

35. Glutamate 5-kinase (m) (GLU5Km), EC 2.7.2.11
   ATP + L-Glutamate -> ADP + L-Glutamate 5-phosphate  (mitochondria)
   Genes: Aldh18a1
   Rhea 14878, 14880; KEGG R00239; MetaNetX MNXR100277

36. Glutamate-5-semialdehyde dehydrogenase, mitochondria (G5SDym), EC 1.2.1.41
   L-Glutamate 5-phosphate + H+ + NADPH -> L-Glutamate 5-semialdehyde + NADP+ + Phosphate  (mitochondria)
   Genes: Aldh18a1
   Rhea 19541, 19543; KEGG R03313; MetaNetX MNXR99896

37. RE0688 (RE0688E)
   H2O + O2 + Spermine -> Spermine monoaldehyde + Hydrogen peroxide + Ammonium  (extracellular space)
   Genes: LOC100771382
   MetaNetX MNXR103467

38. RE0827 (RE0827E)
   Spermine monoaldehyde + H2O + O2 -> Spermine dialdehyde + Hydrogen peroxide + Ammonium  (extracellular space)
   Genes: LOC100771382
   MetaNetX MNXR103472

39. RE0688 (RE0688X)
   H2O + O2 + Spermine -> Spermine monoaldehyde + Hydrogen peroxide + Ammonium  (peroxisome/glyoxysome)
   MetaNetX MNXR103467

40. RE0827 (RE0827X)
   Spermine monoaldehyde + H2O + O2 -> Spermine dialdehyde + Hydrogen peroxide + Ammonium  (peroxisome/glyoxysome)
   MetaNetX MNXR103472

41. RE0689 (RE0689E)
   H2O + O2 + Spermidine -> Spermidine monoaldehyde 2 + Hydrogen peroxide + Ammonium  (extracellular space)
   Genes: LOC100771382
   MetaNetX MNXR103468

42. RE0690 (RE0690E)
   Spermidine monoaldehyde 2 + H2O + O2 -> Spermidine dialdehyde + Hydrogen peroxide + Ammonium  (extracellular space)
   Genes: LOC100771382
   MetaNetX MNXR103469

43. RE0828 (RE0828E)
   H2O + O2 + Spermidine -> Spermidine monoaldehyde 1 + Hydrogen peroxide + Ammonium  (extracellular space)
   Genes: LOC100771382
   MetaNetX MNXR103473

44. RE3367 (RE3367E)
   Spermidine monoaldehyde 1 + H2O + O2 -> Spermidine dialdehyde + Hydrogen peroxide + Ammonium  (extracellular space)
   Genes: LOC100771382
   MetaNetX MNXR103885

45. RE2032 (RE2032M)
   Acetyl-CoA + L-Asparagine <-> N-acetyl-L-asparagine + CoA + H+  (mitochondria)
   MetaNetX MNXR103593

46. RE1238 (RE1238X), EC 2.3.1.57
   Acetyl-CoA + Spermine <-> N1 Acetylspermine + CoA + H+  (peroxisome/glyoxysome)
   Rhea 33101, 33102; MetaNetX MNXR97455

47. RE1539 (RE1539X), EC 1.5.3.13, 1.5.3.17
   N1 Acetylspermine + H2O + O2 -> 3-acetamidopropanal + Hydrogen peroxide + Spermidine  (peroxisome/glyoxysome)
   Genes: Paox
   Rhea 25802, 25801; KEGG R03899; MetaNetX MNXR103521

48. RE0689 (RE0689X)
   H2O + O2 + Spermidine -> Spermidine monoaldehyde 2 + Hydrogen peroxide + Ammonium  (peroxisome/glyoxysome)
   MetaNetX MNXR103468

49. RE0690 (RE0690X)
   Spermidine monoaldehyde 2 + H2O + O2 -> Spermidine dialdehyde + Hydrogen peroxide + Ammonium  (peroxisome/glyoxysome)
   MetaNetX MNXR103469

50. RE0828 (RE0828X)
   H2O + O2 + Spermidine -> Spermidine monoaldehyde 1 + Hydrogen peroxide + Ammonium  (peroxisome/glyoxysome)
   MetaNetX MNXR103473

51. RE3367 (RE3367X)
   Spermidine monoaldehyde 1 + H2O + O2 -> Spermidine dialdehyde + Hydrogen peroxide + Ammonium  (peroxisome/glyoxysome)
   MetaNetX MNXR103885

52. RE2040 (RE2040C)
   Gama-L-glutamyl-L-alpha-aminobutyrate <-> 5-Oxoproline + (S)-2-Aminobutanoate  (cytosol)
   MetaNetX MNXR143333

53. RE2041 (RE2041C)
   Gama-glutamylglutathione <-> 5-Oxoproline + Reduced glutathione  (cytosol)
   MetaNetX MNXR143334

54. Alanine Transaminase (RE2034C), EC 2.6.1.42
   (S)-2-Aminobutanoate + 2-Oxoglutarate <-> 2-Oxobutanoate + L-Glutamate  (cytosol)
   KEGG R10991; MetaNetX MNXR103594

55. RE1240 (RE1240C)
   N1 Acetylspermine + Acetyl-CoA <-> N(1),N(12)-diacetylsperminium(2+) + CoA + H+  (cytosol)
   MetaNetX MNXR103503

56. RE1538 (RE1538C), EC 1.5.3.13
   N(1),N(12)-diacetylsperminium(2+) + H2O + O2 -> 3-acetamidopropanal + N1-Acetylspermidine + Hydrogen peroxide  (cytosol)
   Rhea 25868, 25870; MetaNetX MNXR103520

57. RE1236 (RE1236C)
   N1-Acetylspermidine + Acetyl-CoA <-> N1,N8-diacetylspermidine + CoA + H+  (cytosol)
   MetaNetX MNXR103502

58. RE1538 (RE1538X), EC 1.5.3.13
   N(1),N(12)-diacetylsperminium(2+) + H2O + O2 -> 3-acetamidopropanal + N1-Acetylspermidine + Hydrogen peroxide  (peroxisome/glyoxysome)
   Genes: Paox
   Rhea 25868, 25870; MetaNetX MNXR103520

59. RE1537 (RE1537X), EC 1.5.3.13, 1.5.3.17
   N1-Acetylspermidine + H2O + O2 -> 3-acetamidopropanal + Hydrogen peroxide + Putrescine  (peroxisome/glyoxysome)
   Genes: Paox
   Rhea 25813, 25812; KEGG R09074; MetaNetX MNXR103519

60. Sarcosine dehydrogenase (m) (SARDHm)
   FAD + Sarcosine + 5,6,7,8-Tetrahydrofolate -> FADH2 + Glycine + 5,10-Methylenetetrahydrofolate  (mitochondria)
   Genes: Sardh
   MetaNetX MNXR104274

61. L-Glutamine:pyruvate aminotransferase Glutamate metabolism EC:2.6.1.15 (r0156)
   L-Glutamine + Pyruvate -> 2-oxoglutaramate + L-Alanine  (cytosol)
   Rhea 10400, 10402; KEGG R00576; MetaNetX MNXR105309

62. L-Glutamine:pyruvate aminotransferase Glutamate metabolism EC:2.6.1.15 (r0157)
   L-Glutamine + Pyruvate -> 2-oxoglutaramate + L-Alanine  (mitochondria)
   Rhea 10400, 10402; KEGG R00576; MetaNetX MNXR105309

63. 2-Oxoglutaramate amidohydrolase Glutamate metabolism EC:3.5.1.3 (r0086), EC 3.5.1.111
   2-oxoglutaramate + H2O -> 2-Oxoglutarate + Ammonium  (mitochondria)
   Genes: Nit2
   Rhea 32964, 32963; KEGG R00269; MetaNetX MNXR105306